3-methyl-2-oxobutanoate hydroxymethyltransferase (panB, UniProt P31057)

Organism: Escherichia coli K-12
EC: 2.1.2.11
Copies in the complex: 10

Function:
Involved in 3-methyl-2-oxobutanoate hydroxymethyltransferase activity. Catalyzes the reversible reaction in which hydroxymethyl group from 5,10-methylenetetrahydrofolate is tranferred onto alpha-ketoisovalerate to form ketopantoate.

Reactions catalysed:
α-Ketoisovaleric acid + 5,10-Methylene-THF + Water => Tetrahydrofolic acid + 2-dehydropantoate